yqgL to rpmGA operon
Bacillus subtilis 168, SubtiWiki

Genes in order:
1. yqgL (BSU_24920): unknown
2. yqgM (BSU_24910): unknown
3. rpmGA (BSU_24900): ribosomal protein L33a (bL33a)
